XRCC3 (X-ray repair complementing defective repair in Chinese hamster cells 3)
Signalling relations curated in SPIKE. Organism: Homo sapiens.

- Member of: CX3 (complex); Recombinase (complex)
- Upstream: ATM regulates (effect not stated) XRCC3 by phosphorylation [Matsuoka 2007, PMID 17525332]
- Interacts with: RAD51C (IP) [PMID 11459987, 16189514]; FANCG [PMID 16621732]; PSMC5 (IP) [PMID 16713569]; RAD51D (IP) [PMID 16189514]; ZNF277 (IP) [PMID 16713569]